Organism: Homo sapiens
Type: enzyme
EC: 2.7.10.1
General function: Involved in ephrin receptor activity
Domains: Ephrin_lbd (PF01404), fn3 (PF00041)

## Associated metabolites
Adenosine triphosphate; ADP

## Gene Ontology
Component: integral to plasma membrane; integral to membrane; intrinsic to membrane; cell part; membrane part; membrane
Function: ephrin receptor activity; binding; transmembrane receptor protein tyrosine kinase activity; protein tyrosine kinase activity; protein kinase activity; adenyl nucleotide binding; catalytic activity; transferase activity; transferase activity, transferring phosphorus-containing groups; kinase activity; nucleoside binding; purine nucleoside binding; adenyl ribonucleotide binding; atp binding; protein binding
Process: signaling pathway; cell surface receptor linked signaling pathway; phosphorylation; phosphorus metabolic process; signaling; protein amino acid phosphorylation; cellular metabolic process; enzyme linked receptor protein signaling pathway; transmembrane receptor protein tyrosine kinase signaling pathway; metabolic process; phosphate metabolic process

## References
PMID 15489334

Protein: EPH receptor A8 (gene EPHA8, UniProt P29322, HMDBP09444, locus 1p36.12)